ADAMTS13 (ADAM metallopeptidase with thrombospondin type 1 motif, 13)
Signalling relations curated in SPIKE. Organism: Homo sapiens.

Interacts with: VWF (Y2H) [PMID 16221672, 17145710]